Brugada Syndrome (disorder)
Organism: Homo sapiens
Source: DisGeNet, disease

Members (26):
1. ABCC9, AKAP9, ANK2, CACNA1C, CACNA2D1, CACNB2, CALM2, CAV3, DLG1, GPD1L, HCN4, HEY2, KCND3, KCNE3, KCNE5, KCNH2, KCNJ8, PKP2, RANGRF, SCN10A, SCN1B, SCN2B, SCN3B, SCN5A, SLMAP, TRPM4